Regulon: Crp regulon
Organism: Klebsiella pneumoniae subsp. pneumoniae MGH 78578
Source: RegPrecise 3 (part 1 of 2)
Regulator type: Transcription factor
Regulation mode: activator (repressor)
Size: 378 genes in 196 operons
Method: comparative genomics reconstruction; positions are relative to the first gene's start codon
Biological process: Carbon catabolism
Effector: Cyclic 3',5'-AMP
Regulator family: CRP
Regulator locus tag: KPN_03743
Regulog: Crp - Enterobacteriales

Regulated operons:
- crp. Site: TACATTGATGTACTGCATGTAT at -158 (score 3.3). Genes: crp (KPN_03743): cyclic AMP receptor protein.
- fadL. Sites: TTAAGTGACAGAAATCACACTT at -264 (score 4.7); AAAAATGATCTAAAACAAAAAT at -242 (score 3.9). Genes: fadL (KPN_02726): Long-chain fatty acid transport protein.
- guaB-guaA. Site: ACATGTGAGCAAGATCAAACTT at -162 (score 4.3). Genes: guaB (KPN_02834): inosine-5'-monophosphate dehydrogenase; guaA (KPN_02833): bifunctional GMP synthase/glutamine amidotransferase protein.
- pdhR-aceE-aceF. Sites: AAATGTTATTTCTGTAAGGTTG at -155 (score 3.2); TTTACTGATTTCAATCAAAACC at -118 (score 3.2). Genes: pdhR (KPN_00117): Transcriptional repressor for pyruvate dehydrogenase complex; aceE (KPN_00118): Pyruvate dehydrogenase E1 component (EC 1.2.4.1); aceF (KPN_00119): Dihydrolipoamide acetyltransferase component of pyruvate dehydrogenase complex (EC 2.3.1.12).
- ubiG. Site: AACAATGACCGACATCGCATAA at -236 (score 3.8). Genes: ubiG (KPN_02641): 3-demethylubiquinone-9 3-methyltransferase (EC 2.1.1.64).
- aaeR. Site: ATGTGTGATCTAAATCACTTTT at -55 (score 5.1). Genes: aaeR (KPN_03652): LysR-family transcriptional regulator.
- ackA-pta. Site: AGGCATGATGTTAATCATAAAT at -95 (score 3.8). Genes: ackA (KPN_02687): acetate kinase; pta (KPN_02688): phosphate acetyltransferase.
- acs-yjcH-actP. Site: TTGCGTGATCTGCCCCCCAATT at -101 (score 3.9). Genes: acs (KPN_04478): acetyl-coenzyme A synthetase; yjcH (KPN_04477): membrane protein; actP (KPN_04476): acetate permease.
- aldA. Site: TTTTATGAATCAGCTCACAGAA at -137 (score 4.4). Genes: aldA (KPN_01501): aldehyde dehydrogenase A.
- araB-araA-araD. Site: ATATTTGCACGGCGTCACACTT at -130 (score 3.9). Genes: araB (KPN_00062): L-ribulokinase; araA (KPN_00061): L-arabinose isomerase; araD (KPN_00060): L-ribulose-5-phosphate 4-epimerase.
- araC. Site: AAGTGTGACGCCGTGCAAATAT at -229 (score 4.4). Genes: araC (KPN_00063): DNA-binding transcriptional dual regulator.
- araE. Site: AAGTTTAATGTCCATCACAAAA at -191 (score 4.4). Genes: araE (KPN_03264): sugar transporter.
- araF-araG-araH. Sites: CGATGTGATAATGCTCTCGTAT at -161 (score 4); TGTTTTGATGACGATTAAATTG at -72 (score 3.6). Genes: araF (KPN_02396): L-arabinose-binding periplasmic protein; araG (KPN_02395): L-arabinose transporter ATP-binding protein; araH (KPN_02394): L-arabinose transporter permease protein.
- argE. Site: TATTGTATTTTTATTCAAAATA at -27 (score 4). Genes: argE (KPN_04246): acetylornithine deacetylase.
- iciA. Site: CCCTGCGATGCAGATCACACAA at -107 (score 3.8). Genes: iciA (KPN_03350): chromosome replication initiation inhibitor protein.
- aroF-tyrA. Site: TATTGTTATACGCATCGCGCCA at -159 (score 3.8). Genes: aroF (KPN_02923): phospho-2-dehydro-3-deoxyheptonate aldolase; tyrA (KPN_02922): T-protein [includes: chorismate mutase and prephenate dehydrogenase].
- aroH. Site: TATCGTGATGCGCATCACTTCC at -63 (score 4). Genes: aroH (KPN_02162): phospho-2-dehydro-3-deoxyheptonate aldolase.
- ascF-ascB. Site: CTTAGCGATCAAAATCACAAAA at -168 (score 4.1). Genes: ascF (KPN_03051): hypothetical protein; ascB (KPN_03052): 6-phospho-beta-glucosidase.
- aspA-dcuA. Sites: AGCGGTGACCCATTTCACAGAT at -204 (score 3.9); ATAAGTGATCAAGCTTACTGAT at -154 (score 3.8). Genes: aspA (KPN_04529): aspartate ammonia-lyase; dcuA (KPN_04528): anaerobic C-4-dicarboxylate symporter.
- astC-astA-astD-astB-astE. Site: TATCTTGATGATCTTCAAAAAG at -274 (score 4). Genes: astC (KPN_01493): bifunctional succinylornithine transaminase/acetylornithine transaminase; astA (KPN_01494): arginine succinyltransferase; astD (KPN_01495): succinylglutamic semialdehyde dehydrogenase; astB (KPN_01496): succinylarginine dihydrolase; astE (KPN_01497): succinylglutamate desuccinylase.
- atpI-atpB-atpE-atpF-atpH-atpA-atpG-atpD-atpC. Site: TTATGTGATCTGATGCACGCTT at -262 (score 4.7). Genes: atpI (KPN_04144): ATP synthase subunit I; atpB (KPN_04143): ATP synthase subunit A; atpE (KPN_04142): ATP synthase subunit C; atpF (KPN_04141): ATP synthase subunit B; atpH (KPN_04140): ATP synthase subunit D; atpA (KPN_04139): ATP synthase subunit A; atpG (KPN_04138): ATP synthase subunit C; atpD (KPN_04137): ATP synthase subunit B; atpC (KPN_04136): ATP synthase epsilon subunit.
- b2462-eutP-eutQ-eutT-eutI-cchA-cchB-eutE-eutJ-eutG. Site: CTGAGTGATCCACTTCACCTTT at -102 (score 4.3). Genes: b2462 (KPN_02796): putative carboxysome structural protein, ethanol utilization; eutP (KPN_02795): putative ethanolamine utilization protein; eutQ (KPN_02794): hypothetical protein; eutT (KPN_02793): predicted cobalamin adenosyltransferase in ethanolamine utilization; eutI (KPN_02792): predicted phosphotransacetylase subunit; cchA (KPN_02791): detox protein; cchB (KPN_02790): hypothetical protein; eutE (KPN_02789): ethanolamine utilization protein; eutJ (KPN_02788): ethanolamine utilization protein; eutG (KPN_02787): ethanolamine utilization enzyme.
- arbG. Site: AGTCGCGATCTTAATCACGTTT at -154 (score 4.2). Genes: arbG (KPN_02579): transcriptional antiterminator, BglG.
- cdd. Site: GAATGAGATATTCATCACATAT at -78 (score 4.4). Genes: cdd (KPN_02584): cytidine deaminase.
- cfa. Site: ATCCGTGAGATTTCTCACAAAG at -230 (score 4.1). Genes: cfa (KPN_01999): cyclopropane fatty acyl phospholipid synthase.
- citA-citB. Site: TAATGTGAAGCTTCCCAAATTA at -269 (score 4.3). Genes: citA (KPN_00054): signal transduction histidine kinase regulating citrate/malate metabolism; citB (KPN_00053): response regulator receiver and unknown domain protein.
- CKO_05006-CKO_05007-CKO_05008-tkrA. Site: CTTCGTGATGCCGATCATAAAT at -106 (score 4.5). Genes: CKO_05006 (KPN_03912): Xylose isomerase domain protein TIM barrel; CKO_05007 (KPN_03913): PfkB domain protein; CKO_05008 (KPN_03914): major facilitator superfamily MFS_1; tkrA (KPN_03915): 2-hydroxyacid dehydrogenase.
- clpS-clpA. Sites: AAATTTGAAGCAGTTAACGCTA at -167 (score 4); ATTTGTGATGAGCATAACCTCT at -77 (score 4.3). Genes: clpS (KPN_00914): ATP-dependent Clp protease adaptor protein; clpA (KPN_00915): ATP-dependent CLP protease ATP-binding subunit.
- cpdB. Sites: TTGTTTTATTTATATCGCATCA at -156 (score 3.8); TTTTCTGGCAAGATTCACATTT at -87 (score 3.7); TTCTGTGCTATCGCTCATAAAA at -35 (score 4.2). Genes: cpdB (KPN_04607): 2',3'-cyclic-nucleotide 2'-phosphodiesterase precursor.
- creA-creB-creC-creD. Site: TTTTTTAATAATGGTAACAATA at -42 (score 3.8). Genes: creA (KPN_04852): hypothetical protein; creB (KPN_04853): DNA-binding response regulator CreB; creC (KPN_04854): sensory histidine kinase CreC; creD (KPN_04855): tolerance to colicin E2.
- cspD. Sites: AGAGGTTATGCTCATCACAAAT at -270 (score 4.2); TAGCGTTAACTGCTTCAAATTT at -180 (score 4). Genes: cspD (KPN_00913): cold shock-like protein.
- cstA2-ybdD. Site: TTAAGTGATCTCGCTAGCAATG at -138 (score 4.1). Genes: cstA2 (KPN_00616): carbon starvation protein; ybdD (KPN_00617): hypothetical protein.
- cycA2. Sites: TTTTGTGAGCTATTTCGCGTTA at -192 (score 4.7); ATGAGTGATATAACACTCACTT at -169 (score 3.8). Genes: cycA2 (KPN_04601): D-alanine/D-serine/glycine permease.
- cydA-cydB-ybgT-ybgE. Site: TATATTGATCACCGTCGAAAAA at -252 (score 3.6). Genes: cydA (KPN_00736): cytochrome d terminal oxidase, polypeptide subunit I; cydB (KPN_00737): cytochrome D ubiquinol oxidase subunit II; ybgT (KPN_00738): hypothetical protein; ybgE (KPN_00739): hypothetical protein.
- cysQ. Sites: TTTTATGAGCGATAGCACAGAA at -178 (score 4.1); AAATGTGAATCTTGCCAGAAAA at -126 (score 3.7); TGATGCGATATAAATAAAACAA at -57 (score 3.9). Genes: cysQ (KPN_04608): PAPS (adenosine 3'-phosphate 5'-phosphosulfate) 3'(2'),5'-bisphosphate nucleotidase.
- cytR. Sites: TCTTGCGAGCCGGATCGAAAAA at -162 (score 3.6); AAATTTAACAAGCATCACGTTT at -143 (score 3.9). Genes: cytR (KPN_04229): transcriptional repressor.
- dadA-dadX. Site: TGCTGTGAGTTAAGTCACCATA at -106 (score 4.1). Genes: dadA (KPN_02309): D-amino acid dehydrogenase small subunit; dadX (KPN_02308): alanine racemase.
- dctA. Site: TTGTGCGAGTCAGCTCAAAGAT at -143 (score 3.9). Genes: dctA (KPN_03878): C4-dicarboxylate transport protein.
- deaD. Sites: TTTTTTGCTTGCCATCACCTTC at -154 (score 3.8); TACTTTGAGCCGGTTCACACAT at -99 (score 4.4). Genes: deaD (KPN_03570): ATP-independent RNA helicase.
- deoC-deoA-deoB-deoD. Sites: ATTTGTGATTTTAATCACGTTA at -158 (score 5.2); AACTGTGATGAATGTCGAAGTG at -105 (score 3.7). Genes: deoC (KPN_04837): 2-deoxyribose-5-phosphate aldolase; deoA (KPN_04838): thymidine phosphorylase; deoB (KPN_04839): phosphopentomutase; deoD (KPN_04840): purine nucleoside phosphorylase.
- dgoR-dgoK-dgoA2-dgoA1-dgoT. Site: TTTTGTGATCCAAATTGTAGTA at -154 (score 4.1). Genes: dgoR (KPN_04098): GntR domain protein; dgoK (KPN_04097): 2-dehydro-3-deoxygalactonokinase; dgoA2 (KPN_04096): 2-dehydro-3-deoxy-6-phosphogalactonate aldolase; dgoA1 (KPN_04095): Mandelate racemase/muconate lactonizing enzyme, N-terminal domain protein; dgoT (KPN_04094): D-galactonate transport.
- dppA-dppB-dppC-dppD-dppF. Site: ATATGCAAACAACATCACAATT at -62 (score 4). Genes: dppA (KPN_03899): dipeptide ABC transporter, substrate-binding protein; dppB (KPN_03898): dipeptide ABC transporter, permease protein; dppC (KPN_03897): dipeptide transporter; dppD (KPN_03896): dipeptide transporter ATP-binding subunit; dppF (KPN_03895): dipeptide transporter ATP-binding subunit.
- dsdC. Sites: AAAGGTGATTTAGCTCTAAAAG at -125 (score 3.9); AAATATGCTATGGGTCAAATTA at -95 (score 4.2). Genes: dsdC (KPN_04079): DNA-binding transcriptional dual regulator.
- dsdX-dsdA. Sites: TAATTTGACCCATAGCATATTT at -152 (score 4.3); CTTTTAGAGCTAAATCACCTTT at -122 (score 3.7). Genes: dsdX (KPN_04080): DsdX permease; dsdA (KPN_04081): D-serine dehydratase.
- epd-pgk. Site: AAATGTGATGTGAGTCATATAG at -213 (score 4.8). Genes: epd (KPN_03356): D-erythrose 4-phosphate dehydrogenase; pgk (KPN_03355): phosphoglycerate kinase.
- CKO_01286. Sites: TTTTTTGATCAAAATCAGCATC at -125 (score 3.7); TGGTGTGATGCACAGAGCAAAG at -88 (score 3.7); AAGTGTGAACAATATCACGCGA at -69 (score 3.7). Genes: CKO_01286 (KPN_02226): hypothetical protein.
- exuT. Site: TTTTGTGACAGCTCTCAACTTT at -263 (score 4.4). Genes: exuT (KPN_03521): Hexuronate transporter.
- fadD-rnd. Site: AATAGTGACGCGCTTCGCAACC at -97 (score 3.7). Genes: fadD (KPN_02322): long-chain-fatty-acid--CoA ligase; rnd (KPN_02321): ribonuclease D.
- fadH. Site: TTCTTTGAATCCCATCACAATC at -111 (score 3.9). Genes: fadH (KPN_03510): 2,4-dienoyl-CoA reductase [NADPH] (2,4-dienoyl coenzyme A reductase).
- fbp. Site: TTTTCTTATCCGGGGCACATTT at -164 (score 3.9). Genes: fbp (KPN_04626): fructose-1,6-bisphosphatase.
- focA-pflB. Site: AGATATGATCTATATCAATTTC at -121 (score 3.8). Genes: focA (KPN_00932): formate transporter; pflB (KPN_00931): formate acetyltransferase.
- fruB-fruK-fruA. Site: AAGTGTGCAGTACCTCTAAGTT at -177 (score 3.5). Genes: fruB (KPN_02600): PTS system, fructose-specific IIA/FPr component; fruK (KPN_02599): 1-phosphofructokinase; fruA (KPN_02598): PTS system, fructose-specific IIBC component.
- fsr. Site: AATTGCGACTTCCTTCAAACCT at -197 (score 3.8). Genes: fsr (KPN_00460): fosmidomycin resistance protein.
- fucA-fucO. Site: ATAATTGACGCGGCTCACAAAA at -155 (score 4.4). Genes: fucA (KPN_03151): L-fuculose phosphate aldolase; fucO (KPN_03150): L-1,2-propanediol oxidoreductase.
- fucP-fucI-fucK-fucU-fucR. Sites: TAAAGTGACAATAATCACATAA at -260 (score 4.7); AAGTGTGACCATCATCATATTA at -220 (score 4.6). Genes: fucP (KPN_03152): L-fucose permease; fucI (KPN_03153): L-fucose isomerase; fucK (KPN_03154): L-fuculokinase; fucU (KPN_03155): conserved protein of fucose operon; fucR (KPN_03156): DNA-binding transcriptional activator.
- fxsA. Site: ATCTGTGAAATGGGTCACCGCT at -140 (score 3.7). Genes: fxsA (KPN_04530): suppressor of F plamsid exlusion of phage T7.
- galE2-galT-galK-galM. Sites: TAACTTGTGCTATGTCACACTT at -78 (score 3.7); ATATGCTATCTTCCTCACAAAC at -44 (score 4.1). Genes: galE2 (KPN_00773): UDP-galactose-4-epimerase; galT (KPN_00772): galactose-1-phosphate uridylyltransferase; galK (KPN_00771): galactokinase; galM (KPN_00770): aldose 1-epimerase.
- galP. Site: AGCCGTGATTATAGTCACGTTT at -84 (score 3.8). Genes: galP (KPN_03376): sugar transporter.
- gapA-yeaD. Site: AATTGTGACTTAAATCACGTTT at -225 (score 5.2). Genes: gapA (KPN_01197): glyceraldehyde-3-phosphate dehydrogenase; yeaD (KPN_01196): Aldose 1-epimerase.
- garD. Site: AGGAGTGATGCCGATCACATTT at -125 (score 4.8). Genes: garD (KPN_03540): D-galactarate dehydratase.
- garP-garL-garR-garK. Site: AAATGTGATCGGCATCACTCCT at -289 (score 4.5). Genes: garP (KPN_03539): d-galactonate transporter; garL (KPN_03538): alpha-dehydro-beta-deoxy-D-glucarate aldolase; garR (KPN_03537): tartronate semialdehyde reductase; garK (KPN_03536): glycerate kinase I.
- CKO_02295. Site: TGAAATGAGCGAGATCGCATAT at -103 (score 3.9). Genes: CKO_02295 (KPN_00854): hypothetical protein.
- glk. Site: AAATGTGACCTGTGTCGCTAAA at -117 (score 4.4). Genes: glk (KPN_02738): glucokinase.
- glnA-glnL-glnG. Site: CTTTGTGACCGCTTTCACGGAG at -299 (score 3.9). Genes: glnA (KPN_04178): glutamine synthetase; glnL (KPN_04177): nitrogen regulation protein NR(II); glnG (KPN_04176): nitrogen regulation protein NR(I).
- glpA-glpB-glpC. Sites: TACTGTGAAACATCGCACAATT at -165 (score 4.3); ATGTGAGCACGAAATCACATAA at -115 (score 3.8). Genes: glpA (KPN_02647): sn-glycerol-3-phosphate dehydrogenase subunit A; glpB (KPN_02648): Glycerol-3-phosphate dehydrogenase subunit B; glpC (KPN_02649): anaerobic glycerol-3-phosphate dehydrogenase subunit C.
- glpD. Sites: ATATGTTACACCCATCACTTCA at -119 (score 3.7); TATAGTGAGCGATATCGAGCAT at -58 (score 3.7). Genes: glpD (KPN_03792): glycerol-3-phosphate dehydrogenase.
- glpE-glpG-glpR2. Site: TGAAGTGATGGGTGTAACATAT at -107 (score 4.3). Genes: glpE (KPN_03791): thiosulfate sulfurtransferase; glpG (KPN_03790): predicted intramembrane serine protease; glpR2 (KPN_03789): DNA-binding transcriptional repressor.
- glpF-glpK. Site: TTTCTTGACGAGACACACACAT at -145 (score 3.7). Genes: glpF (KPN_04010): facilitator for glycerol uptake; glpK (KPN_04011): glycerol kinase.
- glpT-glpQ. Sites: TTGTTTGATTTCGAGCATATTC at -218 (score 3.8); TTATGTGATTTCGTGCTCACAT at -178 (score 4.6); AATTGTGCGATGTTTCACAGTA at -128 (score 4.5). Genes: glpT (KPN_02646): glycerol-3-phosphate transporter; glpQ (KPN_02645): glycerophosphoryl diester phosphodiesterase.
- gntK-gntU. Site: AAGTTTGAAGTAGATCACACAT at -129 (score 4.7). Genes: gntK (KPN_03801): gluconate kinase 1; gntU (KPN_03800): Low-affinity gluconate transporter (Gluconate permease).
- hemC-hemD-hemX-hemY. Site: AAACGTGATCAATTTAACACCT at -232 (score 4.2). Genes: hemC (KPN_04304): porphobilinogen deaminase; hemD (KPN_04303): uroporphyrinogen-III synthase; hemX (KPN_04302): uroporphyrinogen III methylase; hemY (KPN_04301): HemY protein.
- hpaG-hpaG-hpaE-hpaD-hpaF. Site: TTGTGTTAATCCGATCACAAAA at -125 (score 4.4). Genes: hpaG (KPN_04789): 4-hydroxyphenylacetate catabolism; hpaG (KPN_04788): 4-hydroxyphenylacetate catabolism; hpaE (KPN_04787): 4-hydroxyphenylacetate catabolism; hpaD (KPN_04786): 4-hydroxyphenylacetate catabolism; hpaF (KPN_04785): 4-hydroxyphenylacetate catabolism.
- hpaR. Site: TTTTGTGATCGGATTAACACAA at -183 (score 5). Genes: hpaR (KPN_04790): 4-hydroxyphenylacetate catabolism.
- hpt. Site: AAGTGTGATCGGAATCACAAAT at -134 (score 5.4). Genes: hpt (KPN_00133): hypoxanthine phosphoribosyltransferase.
- hutU-hutH. Site: AAACGTGATTGCTGACGCAATA at -124 (score 4). Genes: hutU (KPN_00795): urocanate hydratase; hutH (KPN_00796): histidine ammonia-lyase.
- CKO_02295. Site: TGAAATGAGCGAGATCGCATAT at -103 (score 3.9). Genes: CKO_02295 (KPN_00854): hypothetical protein.
- lacZ-lacY. Site: TAATGTGAGTCAGCTCACTCAT at -109 (score 4.6). Genes: lacZ (KPN_pKPN3p05871): beta-D-galactosidase; lacY (KPN_pKPN3p05870): galactoside permease (lactose permease, M protein) (MFS family).
- lpp. Site: TTGTGTAATACTTGTAACGCTA at -56 (score 3.6). Genes: lpp (KPN_02134): major outer membrane lipoprotein.
- lsrA-lsrC-lsrD-lsrB-lsrF-lsrG. Site: AAGTGTGAGCCGACTGGCAAAA at -162 (score 3.8). Genes: lsrA (KPN_03507): ABC transporter related; lsrC (KPN_03506): putative ABC transport system permease protein; lsrD (KPN_03505): putative ABC transport system permease protein; lsrB (KPN_03504): putative ABC superfamily (peri_perm), sugar transport protein; lsrF (KPN_03503): hypothetical protein; lsrG (KPN_03502): autoinducer-2 (AI-2) modifying protein LsrG.
- maa. Site: CTTTGTGATAGACATCACATCA at -100 (score 4.7). Genes: maa (KPN_00440): maltose O-acetyltransferase.
- malE-malF-malG. Sites: TTCTGTGCTCCAGGACGCAATA at -167 (score 3.8); TTTTGCAATGGAGATCACACAA at -138 (score 4.4). Genes: malE (KPN_04423): maltose ABC transporter periplasmic protein; malF (KPN_04422): ABC superfamily (membrane), maltose transport protein; malG (KPN_04421): ABC superfamily (membrane), maltose transport protein.
- malK-lamB-malM. Sites: TTGTGTGATCTCCATTGCAAAA at -254 (score 4.5); TATTGCGTCCTGGAGCACAGAA at -225 (score 3.7). Genes: malK (KPN_04424): maltose/maltodextrin transporter ATP-binding protein; lamB (KPN_04425): maltoporin; malM (KPN_04426): maltose regulon periplasmic protein.
- malP-malQ. Site: TATAGTGTTCAGGATCACACTT at -133 (score 4.4). Genes: malP (KPN_03787): maltodextrin phosphorylase; malQ (KPN_03786): 4-alpha-glucanotransferase.
- malS. Site: AAATGCTAGCTTCGTCTCATTT at -146 (score 3.7). Genes: malS (KPN_03935): periplasmic alpha-amylase precursor.
- malT. Site: ATTTGTGACATAGAGCAAATTC at -142 (score 4.4). Genes: malT (KPN_03788): transcriptional regulator MalT.
- manX-manY-manZ-yobD. Site: TTAACGGATCTTCATCACATTA at -163 (score 3.8). Genes: manX (KPN_02333): PTS enzyme IIAB, mannose-specific; manY (KPN_02334): PTS system, mannose/fructose/sorbose family, IIC subunit; manZ (KPN_02335): PTS enzyme IID, mannose-specific; yobD (KPN_02336): hypothetical protein.
- mglB-mglA-mglC. Site: ATTTGTGAGTAAATTCACAGTA at -239 (score 4.8). Genes: mglB (KPN_02588): Galactose/methyl galactoside ABC transport system, D-galactose-binding periplasmic protein MglB (TC 3.A.1.2.3); mglA (KPN_02587): Galactose/methyl galactoside ABC transport system, ATP-binding protein MglA (EC 3.6.3.17); mglC (KPN_02586): Galactose/methyl galactoside ABC transport system, permease protein MglC (TC 3.A.1.2.3).
- mltB. Site: AAGTGTTAAATGGATCGCAAAA at -296 (score 4.3). Genes: mltB (KPN_03036): membrane-bound lytic murein transglycosylase B.
- nagB-nagA-nagC-nagD. Sites: AAAATTAATTCGTATCGCAAAT at -217 (score 3.8); TTTTGTGATAATTATCACCAAA at -183 (score 5). Genes: nagB (KPN_00699): Glucosamine-6-phosphate deaminase (EC 3.5.99.6); nagA (KPN_00698): N-acetylglucosamine-6-phosphate deacetylase (EC 3.5.1.25); nagC (KPN_00697): N-acetylglucosamine-6P-responsive transcriptional repressor NagC, ROK family; nagD (KPN_00696): Phosphatase NagD predicted to act in N-acetylglucosamine utilization subsystem.
- nagE. Sites: TTTGGTGATAATTATCACAAAA at -153 (score 4.7); ATTTGCGATACGAATTAATTTT at -119 (score 3.6). Genes: nagE (KPN_00700): PTS system, N-acetylglucosamine-specific IIA component (EC 2.7.1.69) / PTS system, N-acetylglucosamine-specific IIB component (EC 2.7.1.69) / PTS system, N-acetylglucosamine-specific IIC component (EC 2.7.1.69).
- ndh. Site: AAACTTGATGCACATCAATTTT at -152 (score 4.1). Genes: ndh (KPN_01106): NADH dehydrogenase (EC 1.6.99.3).
- nudE. Site: AAGCGTGTTGCGTATCGCACAA at -54 (score 4). Genes: nudE (KPN_03768): ADP compounds hydrolase NudE (EC 3.6.1.-).
- nupG. Site: TAATGTTATTTTAAAAACATAA at -49 (score 4.2). Genes: nupG (KPN_03396): Nucleoside permease NupG.
- ompA. Site: ATGCCTGACAGAGTTCACACTT at -185 (score 3.9). Genes: ompA (KPN_00986): outer membrane protein A.
